FAD biosynthesis in Haloferax volcanii (strain ATCC 29605 / DSM 3757 / JCM 8879 / NBRC 14742 / NCIMB 2012 / VKM B-1768 / DS2) (Halobacterium volcanii)

Class: Cofactor biosynthesis

Sub-pathway: FAD from FMN
Step 1 of 1: FAD synthase, gene ribL (HVO_1015), UniProt D4GVJ2, EC 2.7.7.2
  FMN + ATP + H(+) = FAD + diphosphate [RHEA:17237]
  Cofactors: a divalent metal cation
  Evidence for the pathway: by sequence model
